A biochemical reaction

Equation
Gibberellin A51 <=> Gibberellin A51-catabolite

Compounds
Gibberellin A51-catabolite (C11854, C19H22O5)
Gibberellin A51 (C11865, C19H24O5)

Substrate-product pairs
Gibberellin A51-catabolite / Gibberellin A51 (RC01623)

Pathways
Diterpenoid biosynthesis (map00904)
Biosynthesis of secondary metabolites (map01110)

The reaction described above: (gibberellin-1),2-oxoglutarate:oxygen oxidoreductase (2beta-hydroxylating)
KEGG reaction R06343

Enzymes
gibberellin 2beta-dioxygenase (EC 1.14.11.13)

Orthologs
gibberellin 2beta-dioxygenase (GA2ox, K04125): Arabidopsis GA2OX6, GA2OX2, GA2OX4, GA2OX7, ATGA2OX1, ATGA2OX3, AT3G47190, GA2OX8, AT5G58660

Comment
GA2OX2
